chemokine (C motif) ligand 1 (XCL1)
Organism: Homo sapiens

Receptors in cell-cell communication lists:
1. XCR 1/2: listed by Kirouac 2010